# atrolysin C
KEGG ortholog K20746
EC: 3.4.24.42

Functional classification:
- KEGG Orthology (KO) > Brite Hierarchies > Protein families: metabolism > Peptidases and inhibitors
- Enzymes > 3. Hydrolases > 3.4  Acting on peptide bonds (peptidases) > 3.4.24  Metalloendopeptidases > 3.4.24.42  atrolysin C
- Peptidases and inhibitors > Metallo peptidases > Family M12: astacin/adamalysin family

References:
- Shannon JD et al. Amino acid sequence of a Crotalus atrox venom metalloproteinase which cleaves type IV collagen and gelatin. J Biol Chem 264:11575-83 (1989) PMID:2745407
